Increase, seizure leads to Increased, epilepsy
Key event relationship 1460, AOP-Wiki
Upstream event: Increase, seizure
Downstream event: Increased, epilepsy

Part of:
- Molecular events lead to epilepsy (AOP 215)
- Neuron defect induced early behavioral change (AOP 471)